Organism: Pseudomonas entomophila L48
Source: RegPrecise 3
Regulator type: Transcription factor
Size: 1 genes in 1 operons
Method: comparative genomics reconstruction; positions are relative to the first gene's start codon

Regulated operons:
- gabP. Site: TGATGTACAGGT at -217 (score 6). Genes: gabP (PSEEN2395): Gamma-aminobutyrate permease.

Regulon: GabR2 regulon
Biological process: Gamma-aminobutyrate utilization
Effector: Gamma-aminobutyric acid
Regulator family: GntR/MocR
Regulator locus tag: PSEEN2394
Regulog: GabR2 - Pseudomonadaceae
